higA regulon
Escherichia coli K-12 MG1655, CoryneRegNet 7

Regulator gene: b3082, antitoxin/DNA-binding transcriptional repressor HigA

Repressed targets (2):
Operon starting at b3083
  - higA (b3082), antitoxin/DNA-binding transcriptional repressor HigA: experimental (RegulonDB)
  - higB (b3083), ribosome-dependent mRNA interferase toxin HigB: site CATCCGTTGCCAGATTGGCAACGGATG and TCCGTTGACAAATTGGCAA, experimental (RegulonDB)
